# KRTAP3-3
Organism: Homo sapiens
Identifier: Q9BYR6
Protein name: Keratin-associated protein 3-3

Regulation collected from pathway and interaction resources:
Binding partners, no direction known: KRT83 [HuRI, IntAct; PMID 32296183]; OTX1 [HuRI, IntAct; PMID 25416956, 32296183]

Intercellular roles and location: intracellular